Text mining of the figure suggests these Homo sapiens genes: MLN, UBE2F, MTOR

Caption: The NAE inhibitor MLN4924 has utility in the treatment of lung cancer. It may affect the formation of the TME and promote tumor cell death by regulating a variety of proteins and various signaling pathways, such as the HIF pathway and NF-κB pathway. MLN4924 may also be combined with certain drugs to make chemotherapy and radiotherapy more effective. TME, tumor microenvironment; HIF, hypoxia-inducible factor; DSB, double-strand break; NAE, NEDD8-activating enzyme; mTOR, mammalian target of rapamycin; MDM2, murine double minute 2; RBX1, ring-box 1; Cdt1, chromatin and DNA replication factor 1; NOXA, phorbol-12-myristate-13-acetate-induced protein 1; DR5, death receptor 5; PTX, paclitaxel; CRL, cullin-ring ligase.
Paper: Targeting neddylation as a novel approach to lung cancer treatment (Review). Zhaochun Tian, et al. Int J Oncol. 2023 May;62(5). PMC10147314, F5
Pathway figure: NAE inhibitor MLN4924 has utility in the treatment of lung cancer
